Enzyme: cysteine-conjugate transaminase
EC 2.6.1.75
Class: Transferases > Transferring nitrogenous groups > Transaminases
Systematic name: S-(4-bromophenyl)-L-cysteine:2-oxoglutarate aminotransferase
Also called: cysteine conjugate aminotransferase; cysteine-conjugate alpha-ketoglutarate transaminase (CAT-1)

Reaction:
* S-(4-bromophenyl)-L-cysteine + 2-oxoglutarate = 3-[(4-bromophenyl)sulfanyl]-2-oxopropanoate + L-glutamate

Reactions in KEGG:
* S-(4-Bromophenyl)-L-cysteine + 2-Oxoglutarate <=> 3-[(4-Bromophenyl)sulfanyl]-2-oxopropanoate + L-Glutamate (R04338)

Substrates:
* S-(4-bromophenyl)-L-cysteine; 2-oxoglutarate

Products:
* 3-[(4-bromophenyl)sulfanyl]-2-oxopropanoate; L-glutamate

Comment:
* A number of cysteine conjugates can also act.

History:
* EC 2.6.1.75 created 1992

References:
* Tomisawa H et al. Purification and characterization of cysteine conjugate transaminases from rat liver. Xenobiotica 18:1015-28 (1988) PMID:2852419
